Melphalan flufenamide hydrochloride (USAN)
KEGG drug D11870
Also called: Pepaxto (TN); Pepaxti (TN)

## Properties
  Formula: C24H30Cl2FN3O3. HCl
  Exact mass: 533.1415
  Mol weight: 534.87

## Efficacy
  Antineoplastic, Alkylating agent

## Diseases
  Multiple myeloma

## Targets
  DNA

## Classification
  Anatomical Therapeutic Chemical (ATC) classification > L ANTINEOPLASTIC AND IMMUNOMODULATING AGENTS > L01 ANTINEOPLASTIC AGENTS > L01A ALKYLATING AGENTS > L01AA Nitrogen mustard analogues > L01AA10 Melphalan flufenamide
  New drug approvals in the USA [br08319.html] > New molecular entities and new therapeutic biological products
  New drug approvals in Europe [br08329.html] > European public assessment reports (EPAR) authorised medicine
  New drug approvals in the USA, Europe and Japan [br08328.html] > Approval dates by FDA, EMA and PMDA

## Comment
  Active form of prodrug: Melphalan
  Treatment of multiple myeloma
  ATC code: L01AA10
  Chemical structure group: DG03115

## Cross-references
  CAS: 380449-54-7
